Left side:
- 8,9-epoxy-(5Z,11Z,14Z)-eicosatrienoate [8,9-EET(1−)]: CHEBI:84025; formula C20H31O3, charge -1; SMILES CCCCC/C=C\C/C=C\CC1OC1C/C=C\CCCC(=O)[O-]
- ATP [ATP(4−)]: CHEBI:30616; formula C10H12N5O13P3, charge -4; SMILES Nc1ncnc2c1ncn2[C@@H]1O[C@H](COP(=O)([O-])OP(=O)([O-])OP(=O)([O-])[O-])[C@@H](O)[C@H]1O
- CoA [coenzyme A(4−)]: CHEBI:57287; formula C21H32N7O16P3S, charge -4; SMILES CC(C)(COP(=O)([O-])OP(=O)([O-])OC[C@H]1O[C@@H](n2cnc3c(N)ncnc32)[C@H](O)[C@@H]1OP(=O)([O-])[O-])[C@@H](O)C(=O)NCCC(=O)NCCS
Right side:
- 8,9-epoxy-(5Z,11Z,14Z)-eicosatrienoyl-CoA [8,9-epoxy-(5Z,11Z,14Z)-icosatrienoyl-CoA(4−)]: CHEBI:136107; formula C41H62N7O18P3S, charge -4; SMILES CCCCC/C=C\C/C=C\CC1OC1C/C=C\CCCC(=O)SCCNC(=O)CCNC(=O)[C@H](O)C(C)(C)COP(=O)([O-])OP(=O)([O-])OC[C@H]1O[C@@H](n2cnc3c(N)ncnc32)[C@H](O)[C@@H]1OP(=O)([O-])[O-]
- AMP [adenosine 5'-monophosphate(2−)]: CHEBI:456215; formula C10H12N5O7P, charge -2; SMILES Nc1ncnc2c1ncn2[C@@H]1O[C@H](COP(=O)([O-])[O-])[C@@H](O)[C@H]1O
- diphosphate [diphosphate(3−)]: CHEBI:33019; formula HO7P2, charge -3; SMILES O=P([O-])([O-])OP(=O)([O-])O
Reaction SMILES (left to right): CCCCC/C=C\C/C=C\CC1OC1C/C=C\CCCC(=O)[O-].NC1=NC=NC2=C1N=CN2[C@@H]1O[C@H](COP(=O)([O-])OP(=O)([O-])OP(=O)([O-])[O-])[C@@H](O)[C@H]1O.CC(C)(COP(=O)([O-])OP(=O)([O-])OC[C@H]1O[C@@H](N2C=NC3=C2N=CN=C3N)[C@H](O)[C@@H]1OP(=O)([O-])[O-])[C@@H](O)C(=O)NCCC(=O)NCCS>>CCCCC/C=C\C/C=C\CC1OC1C/C=C\CCCC(=O)SCCNC(=O)CCNC(=O)[C@H](O)C(C)(C)COP(=O)([O-])OP(=O)([O-])OC[C@H]1O[C@@H](N2C=NC3=C2N=CN=C3N)[C@H](O)[C@@H]1OP(=O)([O-])[O-].NC1=NC=NC2=C1N=CN2[C@@H]1O[C@H](COP(=O)([O-])[O-])[C@@H](O)[C@H]1O.O=P([O-])([O-])OP(=O)([O-])O
Status: approved, chemically balanced.

Enzymes curated in Swiss-Prot (3 proteins, 3 organisms):
- Rattus norvegicus (Rat): Acsl4, Long-chain-fatty-acid--CoA ligase 4 (O35547; physiological direction left-to-right; experimental; PMID:23766516, PMID:28209804)
- Homo sapiens (Human): ACSL4, Long-chain-fatty-acid--CoA ligase 4 (O60488; physiological direction left-to-right; by similarity)
- Mus musculus (Mouse): Acsl4, Long-chain-fatty-acid--CoA ligase 4 (Q9QUJ7; physiological direction left-to-right; by similarity)

Literature: PMID:23766516, PMID:28209804

These participants make up RHEA:52008: 8,9-epoxy-(5Z,11Z,14Z)-eicosatrienoate + ATP + CoA = 8,9-epoxy-(5Z,11Z,14Z)-eicosatrienoyl-CoA + AMP + diphosphate
Gene Ontology function: GO:0004467 long-chain fatty acid-CoA ligase activity
Specific form of: a long-chain fatty acid + ATP + CoA = a long-chain fatty acyl-CoA + AMP + diphosphate (RHEA:15421)
